Organism: Candida albicans (strain SC5314 / ATCC MYA-2876) (Yeast)

Member: Cytoplasmic tRNA 2-thiolation protein 2, gene NCS2 (CAALFM_CR03550WA), UniProt Q59ZY9
  Location: Cytoplasm
  Function: Plays a central role in 2-thiolation of mcm(5)S(2)U at tRNA wobble positions of tRNA(Lys), tRNA(Glu) and tRNA(Gln). May act by forming a heterodimer with NCS6 that ligates sulfur from thiocarboxylated URM1 onto the uridine of tRNAs at wobble position. Prior mcm(5) tRNA modification by the elongator complex is required for 2-thiolation. May also be involved in protein urmylation.
  Evidence for the pathway: by sequence model
Member: Cytoplasmic tRNA 2-thiolation protein 1, gene NCS6 (CAALFM_C401500WA), UniProt Q5AML2, EC 2.7.7.-
  Location: Cytoplasm
  Function: Plays a central role in 2-thiolation of mcm(5)S(2)U at tRNA wobble positions of tRNA(Lys), tRNA(Glu) and tRNA(Gln). Directly binds tRNAs and probably acts by catalyzing adenylation of tRNAs, an intermediate required for 2-thiolation. It is unclear whether it acts as a sulfurtransferase that transfers sulfur from thiocarboxylated URM1 onto the uridine of tRNAs at wobble position. Prior mcm(5) tRNA modification by the elongator complex is required for 2-thiolation. May also be involved in protein urmylation.
  Evidence for the pathway: by sequence model
Member: Adenylyltransferase and sulfurtransferase UBA4, gene UBA4 (CAALFM_C110930CA), UniProt Q59WH7, EC 2.7.7.-, 2.8.1.-
  Cofactors: Zn(2+)
  Location: Cytoplasm, cytosol
  Function: Plays a central role in 2-thiolation of mcm(5)S(2)U at tRNA wobble positions of cytosolic tRNA(Lys), tRNA(Glu) and tRNA(Gln). Acts by mediating the C-terminal thiocarboxylation of sulfur carrier URM1. Its N-terminus first activates URM1 as acyl-adenylate (-COAMP), then the persulfide sulfur on the catalytic cysteine is transferred to URM1 to form thiocarboxylation (-COSH) of its C-terminus. The reaction probably involves hydrogen sulfide that is generated from the persulfide intermediate and that acts as a nucleophile towards URM1. Subsequently, a transient disulfide bond is formed. Does not use thiosulfate as sulfur donor; NFS1 probably acting as a sulfur donor for thiocarboxylation reactions. Prior mcm(5) tRNA modification by the elongator complex is required for 2-thiolation. May also be involved in protein urmylation.
  Evidence for the pathway: by sequence model
Member: Ubiquitin-related modifier 1, gene URM1 (CAALFM_C111160CA), UniProt Q59WK2
  Location: Cytoplasm
  Function: Acts as a sulfur carrier required for 2-thiolation of mcm(5)S(2)U at tRNA wobble positions of cytosolic tRNA(Lys), tRNA(Glu) and tRNA(Gln). Serves as sulfur donor in tRNA 2-thiolation reaction by being thiocarboxylated (-COSH) at its C-terminus by the MOCS3 homolog UBA4. The sulfur is then transferred to tRNA to form 2-thiolation of mcm(5)S(2)U. Prior mcm(5) tRNA modification by the elongator complex is required for 2-thiolation. Also acts as a ubiquitin-like protein (UBL) that is covalently conjugated via an isopeptide bond to lysine residues of target proteins such as AHP1. The thiocarboxylated form serves as substrate for conjugation and oxidative stress specifically induces the formation of UBL-protein conjugates.
  Evidence for the pathway: by sequence model

Pathway: 5-methoxycarbonylmethyl-2-thiouridine-tRNA biosynthesis (trna modification) in Candida albicans (strain SC5314 / ATCC MYA-2876) (Yeast).
